EC 1.1.1.432: 6-dehydroglucose reductase (BRENDA)
Reaction: D-glucose + NADP+ = 6-dehydro-D-glucose + NADPH + H+
Class: Oxidoreductases > Acting on the CH-OH group of donors > With NAD+ or NADP+ as acceptor
Synonyms: Atu3278, D-glucose 6-dehydrogenase, smoB, squF
MetaCyc pathways: sulfoquinovose degradation IV

Protein:
- Novosphingobium aromaticivorans [Liu 2021]
- smoB (A9CEY6); Agrobacterium fabrum, Agrobacterium fabrum ATCC 33970 [Sharma 2022]

Natural substrates and products:
- D-glucose + NADP+ -> 6-dehydro-D-glucose + NADPH + H+; Agrobacterium fabrum, Agrobacterium fabrum ATCC 33970 [Sharma 2022]

Substrates and products:
- 6-dehydro-D-glucose + NADPH + H+ <=> D-glucose + NADP+; Novosphingobium aromaticivorans [Liu 2021]
- D-glucose + NADP+ <=> 6-dehydro-D-glucose + NADPH + H+; Novosphingobium aromaticivorans [Liu 2021]

Cofactors:
- NAD+ does not support the reaction, no binding is observed for NADH; Agrobacterium fabrum [Sharma 2022]
- NADP+; Agrobacterium fabrum [Sharma 2022]
- NADPH (binds to SmoB with Kd of about 2 microM); Agrobacterium fabrum [Sharma 2022]

Function:
- evolution (the sulfoquinovose monooxygenase pathway is distributed across Alpha- and Betaproteobacteria and is especially prevalent within the Rhizobiales order); Agrobacterium fabrum [Sharma 2022]
- physiological function (enzyme is part of a pathway for sulfoquinovose degradation. The NAD(P)H-dependent oxidoreductase reduces the 6-oxo-glucose to glucose, enabling entry into primary metabolic pathways); Agrobacterium fabrum [Sharma 2022]
- physiological function (in Novosphingobium aromaticivorans, sulfoquinovose degradation involves oxygenolytic C-S cleavage by flavin-dependent alkanesulfonate monooxygenase SquD that catalyzes sulfoquinovose cleavage into sulfite and 6-dehydro-D-glucose. SquF is an NAD(P)-dependent D-glucose 6-dehydrogenase); Novosphingobium aromaticivorans [Liu 2021]

Subunits:
- trimer (crystallization data); Agrobacterium fabrum [Sharma 2022]

Crystal structure:
- in complex with NADPH and as ternary product complex by soaking crystals with D-glucose, to 1.5 A resolution. SmoB is an (alpha/beta)8 TIM barrel fold with a C-terminal cofactor binding site. Glucose interacts with residues Arg152 and Lys120 as well as His151 and Tyr76 within the conserved catalytic tetrad His/Tyr/Lys/Asp. SmoB exists as a compact trimer; Agrobacterium fabrum [Sharma 2022]

Names used:
- Atu3278; Agrobacterium fabrum [Sharma 2022]
- smoB; Agrobacterium fabrum [Sharma 2022]
- squF; Novosphingobium aromaticivorans [Liu 2021]

References:
[Liu 2021] Liu, J.; Wei, Y.; Ma, K.; An, J.; Liu, X.; Liu, Y.; Ang, E.; Zhao, H.; Zhang, Y. Mechanistically diverse pathways for sulfoquinovose degradation in bacteria (2021), ACS Catal., 11, 14740-14750 .
[Sharma 2022] Sharma, M.; Lingford, J.P.; Petricevic, M.; Snow, A.J.D.; Zhang, Y.; Jaerva, M.A.; Mui, J.W.; Scott, N.E.; Saunders, E.C.; Mao, R.; Epa, R.; da Silva, B.M.; Pires, D.E.V.; Ascher, D.B.; McConville, M.J.; Davies, G.J.; Williams, S.J.; Goddard-Borger, E.D. Oxidative desulfurization pathway for complete catabolism of sulfoquinovose by bacteria (2022), Proc. Natl. Acad. Sci. USA, 119, e2116022119 .